Pulsatilla saponin A
Mus musculus, Comparative Toxicogenomics Database, MeSH C000588664

Interactions in context:
- Carboplatin promotes the reaction [Pulsatilla saponin A inhibits the reaction [1,2-Dimethylhydrazine results in increased phosphorylation of AKT1 protein]] (PMID 33190582)
- Pulsatilla saponin A inhibits the reaction [1,2-Dimethylhydrazine results in increased phosphorylation of AKT1 protein] (PMID 33190582)
- Pulsatilla saponin A promotes the reaction [Carboplatin inhibits the reaction [1,2-Dimethylhydrazine results in increased phosphorylation of AKT1 protein]] (PMID 33190582)
- Carboplatin promotes the reaction [[Pulsatilla saponin A co-treated with 1,2-Dimethylhydrazine] results in increased expression of CASP3 protein] (PMID 33190582)
- [Pulsatilla saponin A co-treated with 1,2-Dimethylhydrazine] results in increased expression of CASP3 protein (PMID 33190582)
- Pulsatilla saponin A promotes the reaction [[Carboplatin co-treated with 1,2-Dimethylhydrazine] results in increased expression of CASP3 protein] (PMID 33190582)
- Carboplatin promotes the reaction [Pulsatilla saponin A inhibits the reaction [1,2-Dimethylhydrazine results in increased expression of CCND1 protein]] (PMID 33190582)
- Pulsatilla saponin A inhibits the reaction [1,2-Dimethylhydrazine results in increased expression of CCND1 protein] (PMID 33190582)
- Pulsatilla saponin A promotes the reaction [Carboplatin inhibits the reaction [1,2-Dimethylhydrazine results in increased expression of CCND1 protein]] (PMID 33190582)
- Carboplatin promotes the reaction [Pulsatilla saponin A inhibits the reaction [1,2-Dimethylhydrazine results in increased expression of MKI67 protein]] (PMID 33190582)
- Pulsatilla saponin A inhibits the reaction [1,2-Dimethylhydrazine results in increased expression of MKI67 protein] (PMID 33190582)
- Pulsatilla saponin A promotes the reaction [Carboplatin inhibits the reaction [1,2-Dimethylhydrazine results in increased expression of MKI67 protein]] (PMID 33190582)

Effects on cell and tissue processes:
- Carboplatin promotes the reaction [Pulsatilla saponin A inhibits the reaction [1,2-Dimethylhydrazine results in increased cell population proliferation]], in Colon (PMID 33190582)
- Pulsatilla saponin A inhibits the reaction [1,2-Dimethylhydrazine results in increased cell population proliferation], in Colon (PMID 33190582)
- Pulsatilla saponin A promotes the reaction [Carboplatin inhibits the reaction [1,2-Dimethylhydrazine results in increased cell population proliferation]], in Colon (PMID 33190582)
